Pathway figure: LncRNAs are involved in the neuroendocrine secretion of prostate cancer
Paper: Long noncoding RNA mediates enzalutamide resistance and transformation in neuroendocrine prostate cancer. Zhe Zhu, et al. Front Oncol. 2024;14(NA). PMC11625809, F2
Possible Homo sapiens genes, matched automatically to the figure's text: LINC00689, H19, LINC00261, LINC00844, AR, NDRG1, STAT3, MIR8485, CBX2, CTNNB1

Caption: LncRNAs are involved in the neuroendocrine secretion of prostate cancer. AR pathway: lncRNA H19 activates AR signaling by binding to the PRC2 complex and regulating H3K27me3 and H3K4me3; lncRNA-p21 binds to EZH2 while inhibiting the binding of EZH2 to HOTAIR, interfering with PRC2 formation, and enhances methylation of STAT3; LINC00844: promotes NDRG1 expression and inhibits AR expression. Non-AR pathway: LINC00689 promotes CTNNB1 expression and activates the Wnt signaling pathway; LINC00261 acts as a miR-8485 molecular sponge and enhances CBX2 activity. AR, androgen receptor; PRC2, polycomb repressive complex 2; H3K27me3, Trimethylation modification of lysine at position 27 of histone H3; H3K4me3, The fourth lysine of histone H3 undergoes trimethylation catalyzed by methyltransferase (HMT); EZH2, enhancer of zeste homolog 2; STAT3, signal transducer and activator of transcription 3, STAT3; NDRG1, N-myc downstream regulatory gene 1; CTNNB1, Catenin Beta 1 is a Protein Coding gene; CBX2, chromobox homolog2
